Pathway figure: Xanthophyll biosynthesis pathway
Paper: Metabolic Engineering of Model Microorganisms for the Production of Xanthophyll. Nan Wang, et al. Microorganisms. 2023 May;11(5). PMC10223009, F1

Caption: Xanthophyll biosynthesis pathway. Abbreviations: MVA, mevalonate; MEP, 2-C-methyl-D -erythritol-4-phosphate; IPP, isoprene diphosphate; DMAPP, dimethylallyl diphosphate; GPP, geranyl diphosphate; FPP, farnesyl diphosphate; GGPP, geranylgeranyl diphosphate; IDI, IPP isomerase; FPPS, farnesyl diphosphate synthase; CrtE, GGPP synthase; CrtB, phytoene synthase; CrtI, phytoene desaturase; ε-LCY, lycopene ε-cyclase; β-LCY, lycopene β-cyclase; CYP97A, α-carotene β-ring hydroxylase; CYP97C, α-carotene ε-ring hydroxylase; CrtZ, β-carotene hydrolase; CrtW, β-carotene ketolase (from bacteria); BKT, β-carotene ketolase (from algae); ZEP, zeaxanthin epoxidase; CCS, capsanthin/capsorubin synthase; NSY, neoxanthin synthase. The dotted line indicates that the enzyme catalyzing the reaction has not been identified
